MNXR132962: medium-chain acyl-CoA dehydrogenase

Reaction: Reduced acceptor (MNXM1102420) + trans,cis-2,6-Decadienoyl-CoA (MNXM169261) = cis-Dec-6-enoyl-CoA (MNXM167449) + Acceptor (MNXM8975)
Not balanced or not checked.
Compounds:
- Reduced acceptor (MNXM1102420; sabiorkM:3063)
- trans,cis-2,6-Decadienoyl-CoA (MNXM169261; sabiorkM:20886)
- cis-Dec-6-enoyl-CoA (MNXM167449; sabiorkM:20831)
- Acceptor (MNXM8975; keggC:C00028)
EC numbers: 1.3.8.7 (medium-chain acyl-CoA dehydrogenase); 1.3.8.8 (long-chain-acyl-CoA dehydrogenase)

The same reaction in each source database:
- SABIO-RK 6809: Acceptor + cis-Dec-6-enoyl-CoA = Reduced acceptor + trans,cis-2,6-Decadienoyl-CoA
